TRH: pathway-derived functional interactions
Reactome functional interaction network. Organism: Homo sapiens.

TRH is acted on by [catalysis, shared input] CYSLTR1, CYSLTR2.
TRH is acted on by [expression control] CREB1, STAT3.
TRH is functionally linked, without direction, to [same complex, shared input] GNA11, GNA14, GNA15, GNAQ, GNB1, GNG2, TRHR.